# yuxN regulon

Organism: Bacillus subtilis subsp. subtilis str. 168
Source: Abasy Atlas

Repressed targets (1):
- yuzO (BSU33029), hypothetical protein: weak evidence

Regulator gene: BSU33030, putative transcriptional regulator
